SAMM50 (sorting and assembly machinery component 50 homolog (S. cerevisiae))
Signalling relations curated in SPIKE. Organism: Homo sapiens.

- Interacts with: MEOX2 (Y2H) [PMID 16189514, 17145710]